OptFlux repository model iYali4: Alkane metabolism
Organism: Yarrowia lipolytica CLIB122
12 reactions and 13 genes.

- H+_p+1 + NADPH_C21H30N7O17P3 + oxygen_O2 + decane <=> H2O_H2O + NADP(+)_C21H28N7O17P3 + decanol in the cytoplasm. alkane oxidase (C10), encoded by YALI0E25982g or YALI0B13816g.
- H2O_H2O + 2 NAD_C21H27N7O14P2 + decanol <=> 2 H+_p+1 + 2 NADH_C21H29N7O14P2 + decanal in the cytoplasm. long-chain alcohol dehydrogenase (C10) (EC 1.1.1.92), encoded by YALI0F09603g or YALI0D25630g or YALI0E07787g or YALI0A16379g or YALI0E15818g or YALI0D02167g or YALI0A15147g or YALI0E07766g.
- H+_p+1 + NADPH_C21H30N7O17P3 + oxygen_O2 + dodecane <=> H2O_H2O + NADP(+)_C21H28N7O17P3 + dodecanol in the cytoplasm. alkane oxidase (C12), encoded by YALI0B01848g or YALI0B13816g.
- H2O_H2O + 2 NAD_C21H27N7O14P2 + dodecanol <=> 2 H+_p+1 + 2 NADH_C21H29N7O14P2 + dodecanal in the cytoplasm. long-chain alcohol dehydrogenase (C12) (EC 1.1.1.92), encoded by YALI0F09603g or YALI0D25630g or YALI0E07787g or YALI0A16379g or YALI0E15818g or YALI0D02167g or YALI0A15147g or YALI0E07766g.
- H+_p+1 + NADPH_C21H30N7O17P3 + oxygen_O2 + hexadecane <=> H2O_H2O + NADP(+)_C21H28N7O17P3 + hexadecanol in the cytoplasm. alkane oxidase (C16), encoded by YALI0B01848g or YALI0B13816g or YALI0F01320g.
- H2O_H2O + 2 NAD_C21H27N7O14P2 + hexadecanol <=> 2 H+_p+1 + 2 NADH_C21H29N7O14P2 + hexadecanal_C16H32O in the cytoplasm. long-chain alcohol dehydrogenase (C16) (EC 1.1.1.92), encoded by YALI0F09603g or YALI0D25630g or YALI0E07787g or YALI0A16379g or YALI0E15818g or YALI0D02167g or YALI0A15147g or YALI0E07766g.
- oxygen_O2 + hexadecanol => hydrogen peroxide_H2O2 + hexadecanal_C16H32O in the cytoplasm. long-chain alcohol oxidase (C16) (EC 1.1.3.20), encoded by YALI0B14014g.
- H2O_H2O + NAD_C21H27N7O14P2 + decanal => 2 H+_p+1 + NADH_C21H29N7O14P2 + decanoate_C10H20O2 in the cytoplasm. long-chain aldehyde dehydrogenase (C10) (EC 1.2.1.48), encoded by YALI0F09603g or YALI0D25630g or YALI0E07787g or YALI0A16379g or YALI0E15818g or YALI0D02167g or YALI0A15147g or YALI0E07766g.
- H2O_H2O + NAD_C21H27N7O14P2 + dodecanal => 2 H+_p+1 + NADH_C21H29N7O14P2 + decanoate_C10H20O2 in the cytoplasm. long-chain aldehyde dehydrogenase (C12) (EC 1.2.1.48), encoded by YALI0F09603g or YALI0D25630g or YALI0E07787g or YALI0A16379g or YALI0E15818g or YALI0D02167g or YALI0A15147g or YALI0E07766g.
- H2O_H2O + NAD_C21H27N7O14P2 + decanal => 2 H+_p+1 + NADH_C21H29N7O14P2 + decanoate_C10H20O2 in the cytoplasm. long-chain aldehyde dehydrogenase (C16) (EC 1.2.1.48), encoded by YALI0F09603g or YALI0D25630g or YALI0E07787g or YALI0A16379g or YALI0E15818g or YALI0D02167g or YALI0A15147g or YALI0E07766g.
- oxygen_O2 + dodecanol => hydrogen peroxide_H2O2 + dodecanal in the cytoplasm. long-chain alcohol oxidase (C12) (EC 1.1.3.20), encoded by YALI0B14014g.
- oxygen_O2 + decanol => hydrogen peroxide_H2O2 + decanal in the cytoplasm. long-chain alcohol oxidase (C10) (EC 1.1.3.20), encoded by YALI0B14014g.

Genes: YALI0E25982g, YALI0B13816g, YALI0F09603g, YALI0D25630g, YALI0E07787g, YALI0A16379g, YALI0E15818g, YALI0D02167g, YALI0A15147g, YALI0E07766g, YALI0B01848g, YALI0F01320g, YALI0B14014g